MNXR185053: ribonuclease F

Reaction: H(+) + 3-Prime-Phosphate-Terminated-RNAs + 5Prime-OH-Terminated-RNAs = tRNA-precursors + H2O
Mass and charge balanced.
EC numbers: 3.1.27.7 (ribonuclease F)

The same reaction in each source database:
- ModelSEED rxn43270: H2O + tRNA-precursors = H+ + 3-Prime-Phosphate-Terminated-RNAs + 5Prime-OH-Terminated-RNAs
